# C1x-C2x:C1x+*-*+C2x:C1z-C2y; C1x-C4a:C1x+*-*+O4a:N1y-N1c; C1z-C2y:C2x-*:C1x+C2y+C8y-C2x+C2y+C8y; C2x-C2x:C1z+*-*+C2x:C2y-C2y
KEGG reaction class RC02287 (atom-type changes at the reaction centre, the different atoms and the matched atoms)

## Substrate-product pairs
* O-Methylandrocymbine / N-Formyldemecolcine

## Reactions
* O-Methylandrocymbine <=> N-Formyldemecolcine (R08450)
